MNXR195258: reaction in the MetaNetX namespace

Reaction: Protein-Sulfate complex (MNXM1137536) = Sulfate transporter (MNXM1137537) + sulfate (MNXM58)
Not balanced or not checked.

The same reaction in each source database:
- SABIO-RK 15894: Sulfate + Sulfate transporter = Protein-Sulfate complex
